Pathway figure: Biosynthetic pathway of nicotinamide mononucleotide in mammalian cells
Paper: Nicotinamide Mononucleotide: Exploration of Diverse Therapeutic Applications of a Potential Molecule. Saikat Kumar Poddar, et al. Biomolecules. 2019 Jan;9(1):34. PMC6359187, F1
